5-Hydroxythiophene-2-carbonyl-CoA (cpd04551) in ModelSEED biochemistry

formula C26H33N7O18P3S2, charge -5, mass 890.0; SMILES CC(C)(COP(=O)([O-])OP(=O)([O-])OC[C@H]1O[C@@H](n2cnc3c(N)ncnc32)[C@H](O)[C@@H]1OP(=O)([O-])[O-])[C@@H](O)C(=O)NCCC(=O)NCCSC(=O)c1ccc([O-])s1; InChIKey NVBINDTXSDBAEW-ITIYDSSPSA-I

Synonyms: 3'-phosphonatoadenosine 5'-{3-[(3R)-3-hydroxy-4-{[3-({2-[(5-oxidothiophene-2-carbonyl)sulfanyl]ethyl}amino)-3-oxopropyl]amino}-2,2-dimethyl-4-oxobutyl] diphosphate}; [5-[(6-amino-9H-purin-9-yl)]-4-hydroxy-2-[[hydroxy-[hydroxy-[3- hydroxy-3-[2-[2-[(5-hydroxy-2-thienyl)carbonylsulfanyl] ethylcarbamoyl]ethylcarbamoyl]-2,2-dimethyl-propoxy]- phosphinoyl]oxy-phosphinoyl]oxymethyl]tetrahydrofuran-3-yl] oxyphosphonic acid

KEGG C07348; MetaCyc 5-HYDROXYTHIOPHENE-2-CARBONYL-COA; ChEBI 57358

Formed in:
- O2 + Thiophene-2-carbonyl-CoA + AH2 <=> H2O + 5-Hydroxythiophene-2-carbonyl-CoA + A (rxn06957, EC 1.14.99.35)
- O2 + Thiophene-2-carbonyl-CoA + Donor-H2 <=> H2O + H+ + 5-Hydroxythiophene-2-carbonyl-CoA + Acceptor (rxn17142, EC 1.14.99.35)
- O2 + H+ + Thiophene-2-carbonyl-CoA + Donor-H2 <=> H2O + 5-Hydroxythiophene-2-carbonyl-CoA + Sulfur-Acceptors (rxn49236)
Consumed in:
- H2O + 5-Hydroxythiophene-2-carbonyl-CoA => 4-carboxy-2-thioxobutanoyl-CoA (rxn50355)